CDP-diacylglycerol biosynthesis I

Organisms with evidence: Glycine max, Arabidopsis thaliana, Limnanthes douglasii, Pisum sativum, Ricinus communis, Triticum aestivum, Vigna radiata
Source: PlantCyc 17.0

Reaction steps:
1. glycerone phosphate + NAD(P)H + H+ => sn-glycerol 3-phosphate + NAD(P)+ (EC 1.1.1.94; GLYC3PDEHYDROGBIOSYN-RXN)
   enzyme: glycerol-3-phosphate dehydrogenase (NAD(P)+) [Arabidopsis thaliana], encoded by GPDHp (AT5G40610); located in chloroplast. Note: GPDHp is one of the plastidic glycerol-3-phosphate dehydrogenases found in Arabidopsis thaliana. Its enzyme activity was confirmed through complementation of the gpsA mutant from E.coli and from in vitro enzymatic analyses. The N-terminal 55 amino acids of this protein were sufficient to direct a GFP fusion protein to the chloroplasts in mesophyll protoplasts.
2. an acyl-CoA + sn-glycerol 3-phosphate => a 2-lysophosphatidate + coenzyme A (EC 2.3.1.15; RXN-1381)
   enzyme: glycerol-3-phosphate O-acyltransferase [Arabidopsis thaliana], encoded by GPAT6 (AT2G38110), AT3G11430, GPAT4 (AT1G01610), AT5G06090
   enzyme: glycerol-3-phosphate O-acyltransferase [Arabidopsis thaliana], encoded by GPAT1 (AT1G06520); located in mitochondrion, endoplasmic reticulum membrane; evidence: PMID 12897259, 15806101. Note: GPAT1 encodes a membrane-associated mitochondrial localized protein with glycerol-3-phosphate acyltransferase activity, based on genetic complementation of a yeast mutant. The transcript is expressed in flower buds, siliques, leaves, and roots based on Northern blots and it has been associated with several tissues via microarray expression analysis, as well. Homozygous mutant gpat1 plants are male sterile due to aberrant tapetal degradation and pollen development. These mutants also have abnormal glycerolipid levels. Substrate specificity assays in yeast extracts demonstrated that GPAT1 seems to be quite specific for sn-glycerol 3-phosphate (G-3-P) because the levels of G-3-P acylation do not show any reduction when dihydroxyacetone phosphate, lysophosphatidic acid, or sterols are added to the reaction mixture. In contrast the enzyme appears to accept several different saturated and unsaturated acyl:CoA donors. In the absence of 5 mM EDTA in the reaction mixture, the highest levels of sn-glycerol 3-phosphate acylation occured in the presence of C16:1-CoA and C18:1-CoA. However, in the presence of 5 mM EDTA, the acyl-donor preference shifted and C18:0-CoA was the best substrate.
   enzyme: glycerol-3-phosphate O-acyltransferase [Arabidopsis thaliana], encoded by GPAT8 (AT4G00400); evidence: PMID 12897259. Note: Glycerol-3-phosphate acyltransferase (GPAT) catalyzes the acylation reaction at the sn-1 position of glycerol 3-phosphate. The plant cell contains three types of GPAT, which are located in the chloroplasts, mitochondria and cytoplasm. The enzyme in chloroplasts is soluble and uses acyl-(acyl-carrier protein) as the acyl donor, whereas the enzymes in the mitochondria and the cytoplasm are bound to membranes and use acyl-CoA as the acyl donor [PMID 7678766, 9370311]. Eight GPAT genes have been identified in Arabidopsis. GPAT1 was shown to encode a mitochondrial enzyme. GPAT4, GPAT5 and GPAT8 were shown to be essential for cutin biosynthesis [PMID 17259262, 17991776]. GPAT2, GPAT3, GPAT6 and GPAT7 have not been characterized yet. Double knockouts gpat4/gpat8 were strongly reduced in cutin and were less resistant to desiccation and to infection by fungus. They also showed striking defects in stomata structure. Overexpression of GPAT4 or GPAT8 in Arabidopsis increased the content of C16 and C18 cutin monomers in leaves and stems by 80%.
3. an acyl-CoA + a 2-lysophosphatidate => a phosphatidate + coenzyme A (EC 2.3.1.51; RXN-1623)
   enzyme: lysophosphatidate acyltransferase [Limnanthes douglasii], encoded by LAT2, LAT1; evidence: PMID 12049644, 8539298. Note: LPAAT catalyzes acylation of the sn-2 position of triacylglycerol. The substrate specificity of LPAAT in a given plant species generally determines what fatty acid species are incorporated at the sn-2 position. LPAAT has been cloned from maize and meadow foam. There are two LPAAT genes in meadow foam, whereas only one in maize. The enzyme activity of both LAT1 and LAT2 in meadow foam was confirmed by in vitro assay. In addition, LAT2 was shown to functional complement the E.coli LPAAT deficient strain. LAT1 is a highly selective acyltransferase that could only use 18:1-CoA as a substrate. LAT2 is less selective. The highest activity was shown towards 22:1-CoA, followed by 16:0- and 18:1-CoA. The substrate specificities of LAT1 and LAT2 are consistent with their proposed roles, for LAT1 in membrane lipid biosynthesis and LAT2 in storage lipid biosynthesis. This is plausible. Plant cell membranes predominantly contain C16 and C18 unsaturated fatty acids, whereas storage lipids contain a wide range of fatty acids including saturated fatty acids and very long-chain unsaturated fatty acids. The protein level of LAT1 and LAT2 in different plant tissues was detected by antibodies. LAT1 is present in both leaves and developing seeds, whereas LAT2 is only detected in developing seeds. This again is consistent with their proposed roles. The role of LAT2 in triacylglycerol biosynthesis was further shown by transformation of LAT2 in oil seed rape which does not normally contain 22:1-CoA at the sn-2 position. The transformation of the meadow foam LAT2 inserted 22:1-CoA at the sn-2 position.
   enzyme: 1-acylglycerol-3-phosphate O-acyltransferase [Arabidopsis thaliana], encoded by ATS2 (AT4G30580), AT3G57650, AT1G51260
   enzyme: lysophosphatidate acyltransferase [Pisum sativum], gene not recorded. Note: In vitro assay of the partially purified pea microsomal LPAAT showed that it has higher activity with unsaturated acyl-CoAs than with saturated ones. Acyl-ACPs can not be used as substrates. Among the tested, 18:1-CoA is the most effective acyl-CoA donor. The enzyme can also accept 16:0-CoA. The pea microsomal LPAAT is also selective with acyl acceptors. 1-oleoylglycerol-3-phosphate is used at higher rates than 1-palmitoylglycerol-3-phosphate. This acyl acceptor selectivity is only found with microsomal LPAATs. Neither the reported plastid nor mitochondrial LPAATs displayed such selectivity.
4. CTP + a phosphatidate + H+ => a CDP-diacylglycerol + pyrophosphate (EC 2.7.7.41; CDPDIGLYSYN-RXN)
   enzyme: CDP-diacylglycerol synthase [Vigna radiata], gene not recorded. Note: CDP-diacylglycerol synthase (CDS) activity is largely located in the microsomal fraction of mung bean cells. Some activity is also found in the inner membrane of mitochondria. No further enzyme property information is available.
   enzyme: CDP-diacylglycerol synthase [Arabidopsis thaliana], encoded by CDS1 (AT1G62430); evidence: PMID 9085581. Note: A cDNA was cloned for the Arabidopsis CDP-diacylglycerol synthase (CDS). The CDS protein sequence does not contain any organelle targeting signal. The enzyme activity encoded by this clone was demonstrated by herterologous expression in E. coli. No further enzyme property information is available.
   enzyme: phosphatidate cytidylyltransferase [Arabidopsis thaliana], encoded by CDS3 (AT4G26770), CDS2 (AT4G22340)
   enzyme: phosphatidate cytidylyltransferase [Arabidopsis thaliana], encoded by CDS5 (AT3G60620), CDS4 (AT2G45150); located in plastid membrane, plastid

Genes (17): GPDHp, GPAT6, GPAT1, AT3G11430, GPAT4, AT5G06090, GPAT8, LAT2, ATS2, AT3G57650, LAT1, AT1G51260, CDS1, CDS3, CDS5, CDS4, CDS2

Identifier: PWY-5667
Pathway class: CDP-diacylglycerol Biosynthesis
Part of: phosphatidylglycerol biosynthesis II; superpathway of phospholipid biosynthesis II (plants)
Linked pathways: glycerone phosphate -> glycolysis IV; a CDP-diacylglycerol -> cardiolipin biosynthesis II
Expected taxonomic range: Eukaryota; Bacteria

Summary:
Phospholipids are important membrane components. Most of the phospholipids belong to the category of phosphoglycerides. The simplest phosphoglycerides, which are known as phosphatidates, are composed of a glycerol molecule attached to two fatty acids and one phosphate group. The carboxyl group of each fatty acid is esterified to the hydroxyl groups on carbon-1 and carbon-2 of the glycerol molecule, while the phosphate group is attached to carbon-3 by an ester link. Phosphatidates are precursors for many phosphoglycerides found in animals, plants and yeast, including a phosphatidylinositol, a phosphatidylserine, a phosphatidylethanolamine, and a cardiolipin. As part of the synthesis of these phosphoglycerides, either the phosphatidate or the modifying compound need to be activated by CTP. In some cases, the modifying compound is activated, as in the case of choline and ethanolamine, which form CDP-choline and CDP-ethanolamine, respectively. However, in the case of other compounds, such as L-serine and myo-inositol, the phosphatidate is activated first, forming a CDP-diacylglycerol, which then reacts with the modifying compound to form the phosphoglyceride. In plants, this pathway is found in the cytosol. A variant pathway, CDP-diacylglycerol biosynthesis II operates in the plastid and provides the primary source of phosphatidyl glycerol in the plastids. More information can be found in superpathway of phospholipid biosynthesis II (plants).
